M_PPM_keto_mycolate__2_cyclopropanated_rings (cpd16251) in ModelSEED biochemistry

formula C97H186O15P2, charge -3, mass 1652.0

Synonyms: M_PPM_keto_mycolate_2_cyclopropanated_rings

Formed in:
- keto mycolate (2 cyclopropanated rings) + M_Polyprenyl_mannose <=> H+ + M_PPM_keto_mycolate__2_cyclopropanated_rings (rxn11363)
Consumed in:
- Trehalose 6-phosphate + M_PPM_keto_mycolate__2_cyclopropanated_rings <=> M_Polyprenyl_mannose + M_trehalose_keto_mycolate_phosphate_2_cyclopropanated_rings (rxn11368)